RHEA:12929: homocitrate synthase

Enzyme classification: EC 2.3.3.14, homocitrate synthase
Equation: acetyl-CoA + 2-oxoglutarate + H2O = (2R)-homocitrate + CoA + H(+)
Participants:
- acetyl-CoA [acetyl-CoA(4−)]: CHEBI:57288; formula C23H34N7O17P3S, charge -4; SMILES CC(=O)SCCNC(=O)CCNC(=O)[C@H](O)C(C)(C)COP(=O)([O-])OP(=O)([O-])OC[C@H]1O[C@@H](n2cnc3c(N)ncnc32)[C@H](O)[C@@H]1OP(=O)([O-])[O-]
- 2-oxoglutarate [2-oxoglutarate(2−)]: CHEBI:16810; formula C5H4O5, charge -2; SMILES O=C([O-])CCC(=O)C(=O)[O-]
- H2O [water]: CHEBI:15377; formula H2O, charge 0; SMILES O
- (2R)-homocitrate [(2R)-homocitrate(3−)]: CHEBI:58884; formula C7H7O7, charge -3; SMILES O=C([O-])CC[C@@](O)(CC(=O)[O-])C(=O)[O-]
- CoA [coenzyme A(4−)]: CHEBI:57287; formula C21H32N7O16P3S, charge -4; SMILES CC(C)(COP(=O)([O-])OP(=O)([O-])OC[C@H]1O[C@@H](n2cnc3c(N)ncnc32)[C@H](O)[C@@H]1OP(=O)([O-])[O-])[C@@H](O)C(=O)NCCC(=O)NCCS
- H(+) [hydron]: CHEBI:15378; formula H, charge 1; SMILES [H+]
Reaction SMILES (left to right): CC(=O)SCCNC(=O)CCNC(=O)[C@H](O)C(C)(C)COP(=O)([O-])OP(=O)([O-])OC[C@H]1O[C@@H](N2C=NC3=C2N=CN=C3N)[C@H](O)[C@@H]1OP(=O)([O-])[O-].O=C([O-])CCC(=O)C(=O)[O-].[H]O[H]>>O=C([O-])CC[C@@](O)(CC(=O)[O-])C(=O)[O-].CC(C)(COP(=O)([O-])OP(=O)([O-])OC[C@H]1O[C@@H](N2C=NC3=C2N=CN=C3N)[C@H](O)[C@@H]1OP(=O)([O-])[O-])[C@@H](O)C(=O)NCCC(=O)NCCS.[H+]
Status: approved, chemically balanced.
Gene Ontology function: GO:0004410 homocitrate synthase activity
Cross-references: MetaCyc HOMOCITRATE-SYNTHASE-RXN; KEGG R00271

Enzymes curated in Swiss-Prot (35 proteins, 32 organisms):
- Methanocaldococcus jannaschii (strain ATCC 43067 / DSM 2661 / JAL-1 / JCM 10045 / NBRC 100440) (Methanococcus jannaschii): aksA, Homocitrate synthase AksA (Q57926; physiological direction left-to-right; experimental; PMID:9665716)
- Schizosaccharomyces pombe (strain 972 / ATCC 24843) (Fission yeast): lys4, Homocitrate synthase, mitochondrial (Q9Y823; physiological direction left-to-right; experimental; PMID:19776021, PMID:20089861)
- Sulfolobus acidocaldarius (strain ATCC 33909 / DSM 639 / JCM 8929 / NBRC 15157 / NCIMB 11770): Saci_1304, Homocitrate synthase (Q4J989; physiological direction left-to-right; experimental; PMID:31330039)
- Sulfurisphaera tokodaii (strain DSM 16993 / JCM 10545 / NBRC 100140 / 7) (Sulfolobus tokodaii): STK_13010, Homocitrate synthase (Q971S5; physiological direction left-to-right; experimental; PMID:31330039)
- Thermus thermophilus (strain ATCC BAA-163 / DSM 7039 / HB27): lys20, Homocitrate synthase (O87198; physiological direction left-to-right; experimental; PMID:19996101)
- Azospirillum brasilense: nifV, Homocitrate synthase (P70728)
- Azotobacter chroococcum mcd 1: nifV, Homocitrate synthase (P23122)
- Azotobacter vinelandii: nifV, Homocitrate synthase (P05342)
- Cereibacter sphaeroides (Rhodobacter sphaeroides): nifV, Homocitrate synthase (Q01181)
- Clostridium pasteurianum: nifV-OMEGA, Homocitrate synthase, omega subunit (Q00852); nifV-ALPHA, Homocitrate synthase subunit alpha (Q00853)
- Enterobacter agglomerans (Erwinia herbicola) (Pantoea agglomerans): nifV, Homocitrate synthase (Q52070)
- Frankia alni: nifV, Homocitrate synthase (Q47884)
- Frankia sp. (strain FaC1): nifV, Homocitrate synthase (P54610)
- Klebsiella pneumoniae: nifV, Homocitrate synthase (P05345)
- Methanopyrus kandleri (strain AV19 / DSM 6324 / JCM 9639 / NBRC 100938): aksA, Homocitrate synthase AksA (Q8TW28; physiological direction left-to-right; by similarity)
- Methanosarcina acetivorans (strain ATCC 35395 / DSM 2834 / JCM 12185 / C2A): aksA, Homocitrate synthase AksA (Q8TKQ6; physiological direction left-to-right; by similarity)
- Methanosarcina mazei (strain ATCC BAA-159 / DSM 3647 / Goe1 / Go1 / JCM 11833 / OCM 88) (Methanosarcina frisia): aksA, Homocitrate synthase AksA (P58967; physiological direction left-to-right; by similarity)
- Methanothermobacter thermautotrophicus (strain ATCC 29096 / DSM 1053 / JCM 10044 / NBRC 100330 / Delta H) (Methanobacterium thermoautotrophicum): aksA, Homocitrate synthase AksA (O27667; physiological direction left-to-right; by similarity)
- Nostoc sp. (strain PCC 7120 / SAG 25.82 / UTEX 2576): nifV2, Homocitrate synthase 2 (P58637); nifV1, Homocitrate synthase 1 (Q44290)
- Penicillium rubens (strain ATCC 28089 / DSM 1075 / NRRL 1951 / Wisconsin 54-1255) (Penicillium chrysogenum): lys1, Homocitrate synthase, mitochondrial (O94225; physiological direction left-to-right; by similarity)
- Pyrococcus abyssi (strain GE5 / Orsay): PYRAB04360, Homocitrate synthase (Q9V1J1; physiological direction left-to-right; by similarity)
- Pyrococcus horikoshii (strain ATCC 700860 / DSM 12428 / JCM 9974 / NBRC 100139 / OT-3): PH1727, Homocitrate synthase (O59390; physiological direction left-to-right; by similarity)
- Rhodobacter capsulatus (Rhodopseudomonas capsulata): nifV, Homocitrate synthase (Q07179)
- Saccharolobus islandicus (strain L.S.2.15 / Lassen #1) (Sulfolobus islandicus): LS215_1332, Homocitrate synthase (C3MPM7; physiological direction left-to-right; by similarity)
- Saccharolobus islandicus (strain M.14.25 / Kamchatka #1) (Sulfolobus islandicus): M1425_1245, Homocitrate synthase (C3MYM1; physiological direction left-to-right; by similarity)
- Saccharolobus islandicus (strain M.16.27) (Sulfolobus islandicus): M1627_1295, Homocitrate synthase (C3N5A3; physiological direction left-to-right; by similarity)
- Saccharolobus islandicus (strain M.16.4 / Kamchatka #3) (Sulfolobus islandicus): M164_1229, Homocitrate synthase (C4KGW9; physiological direction left-to-right; by similarity)
- Saccharolobus islandicus (strain Y.G.57.14 / Yellowstone #1) (Sulfolobus islandicus): YG5714_1230, Homocitrate synthase (C3NDV7; physiological direction left-to-right; by similarity)
- Saccharolobus islandicus (strain Y.N.15.51 / Yellowstone #2) (Sulfolobus islandicus): YN1551_1618, Homocitrate synthase (C3NHU6; physiological direction left-to-right; by similarity)
- Saccharolobus solfataricus (strain ATCC 35092 / DSM 1617 / JCM 11322 / P2) (Sulfolobus solfataricus): SSO0977, Homocitrate synthase (Q97ZE0; physiological direction left-to-right; by similarity)
- Saccharomyces cerevisiae (strain ATCC 204508 / S288c) (Baker's yeast): LYS20, Homocitrate synthase, cytosolic isozyme (P48570; physiological direction left-to-right; by similarity); LYS21, Homocitrate synthase, mitochondrial (Q12122; physiological direction left-to-right; by similarity)
- Yarrowia lipolytica (strain CLIB 122 / E 150) (Yeast) (Candida lipolytica): LYS1, Homocitrate synthase, mitochondrial (Q12726; physiological direction left-to-right; by similarity)

Literature: PMID:15362863, PMID:12095615
